A compound

Properties
Formula: C18H14O6
Exact mass: 326.0790
Mol weight: 326.30

Classification
Lipids > PK  Polyketides > PK13 Aromatic polyketides > PK1306 Dibenzofurans, griseofulvins, dibenzopyrans and xanthones
Phytochemical compounds > Polyketides > Pyrones > Xanthenes

This compound is Jacareubin.
KEGG compound C10074

Cross-references
CAS: 3811-29-8
PubChem: 12260
ChEBI: 6079
KNApSAcK: C00002959
NIKKAJI: J13.457K
